MNXR191448: RXN-10060.c

Reaction: 3-oxo-cerotoyl-ACPs (MNXM10093) + H(+) (MNXM1) + NADPH (MNXM738702) = R-3-hydroxycerotoyl-ACPs (MNXM12843) + NADP(+) (MNXM5)
Mass and charge balanced.
Compounds:
- 3-oxo-cerotoyl-ACPs (MNXM10093; seedM:cpd22074), C40H74N3O10PS*2, charge 0, SMILES [*][NH2+][C@@H](COP(=O)([O-])OCC(C)(C)[C@@H](O)C(=O)NCCC(=O)NCCSC(=O)CC(=O)CCCCCCCCCCCCCCCCCCCCCCC)C([*])=O
- H(+) (MNXM1; mnx:PROTON), H, charge 1, SMILES [H+]
- NADPH (MNXM738702; chebi:57783), C21H26N7O17P3, charge -4, SMILES NC(=O)C1=CN([C@@H]2O[C@H](COP(=O)([O-])OP(=O)([O-])OC[C@H]3O[C@@H](N4C=NC5=C4N=CN=C5N)[C@H](OP(=O)([O-])[O-])[C@@H]3O)[C@@H](O)[C@H]2O)C=CC1
- R-3-hydroxycerotoyl-ACPs (MNXM12843; seedM:cpd28027), C40H76N3O10PS*2, charge 0, SMILES [*][NH2+][C@@H](COP(=O)([O-])OCC(C)(C)[C@@H](O)C(=O)NCCC(=O)NCCSC(=O)C[C@H](O)CCCCCCCCCCCCCCCCCCCCCCC)C([*])=O
- NADP(+) (MNXM5; chebi:58349), C21H25N7O17P3, charge -3, SMILES NC(=O)C1=CC=C[N+]([C@@H]2O[C@H](COP(=O)([O-])OP(=O)([O-])OC[C@H]3O[C@@H](N4C=NC5=C4N=CN=C5N)[C@H](OP(=O)([O-])[O-])[C@@H]3O)[C@@H](O)[C@H]2O)=C1
EC numbers: 2.3.1.-

The same reaction in each source database:
- ModelSEED rxn20831 (RXN-10060.c): NADPH + H+ + 3-oxo-cerotoyl-ACPs = NADP + R-3-hydroxycerotoyl-ACPs
